Target: TRBJ2-1
Organism: Homo sapiens
Identifier: A0A0A0MTA7
Protein name: T cell receptor beta joining 2-1

Regulation collected from pathway and interaction resources:
FOXP3 (Forkhead box protein P3) regulates transcription of TRBJ2-1 [HTRIdb; PMID 20554955]

Intercellular roles and location: plasma membrane, receptor